RHEA:88367: (4S)-hydroxy-(5E,7Z,10Z,13Z,16Z,19Z)-docosahexaenoyl-CoA + ATP = (4S)-phospho-(5E,7Z,10Z,13Z,16Z,19Z)-docosahexaenoyl-CoA + ADP + H(+)

Left side:
- (4S)-hydroxy-(5E,7Z,10Z,13Z,16Z,19Z)-docosahexaenoyl-CoA [(4S)-hydroxy-(5E,7Z,10Z,13Z,16Z,19Z)-docosahexaenoyl-CoA(4-)]: CHEBI:747825; formula C43H62N7O18P3S, charge -4
- ATP [ATP(4−)]: CHEBI:30616; formula C10H12N5O13P3, charge -4; SMILES Nc1ncnc2c1ncn2[C@@H]1O[C@H](COP(=O)([O-])OP(=O)([O-])OP(=O)([O-])[O-])[C@@H](O)[C@H]1O
Right side:
- (4S)-phospho-(5E,7Z,10Z,13Z,16Z,19Z)-docosahexaenoyl-CoA [4(S)-phospho-(5E,7Z,10Z,13Z,16Z,19Z)-docosahexaenoyl-CoA(6-)]: CHEBI:760568; formula C43H61N7O21P4S, charge -6
- ADP [ADP(3−)]: CHEBI:456216; formula C10H12N5O10P2, charge -3; SMILES Nc1ncnc2c1ncn2[C@@H]1O[C@H](COP(=O)([O-])OP(=O)([O-])[O-])[C@@H](O)[C@H]1O
- H(+) [hydron]: CHEBI:15378; formula H, charge 1; SMILES [H+]
Status: approved, chemically balanced.

Literature: PMID:40537578
